Reaction catalysed:
- 5-(3,4-diacetoxybut-1-ynyl)-2,2'-bithiophene + H2O = 5-(3-hydroxy-4-acetoxybut-1-ynyl)-2,2'-bithiophene + acetate + H(+)
Rhea reactions: 5-(3,4-diacetoxybut-1-ynyl)-2,2'-bithiophene + H2O = 5-(3-hydroxy-4-acetoxybut-1-ynyl)-2,2'-bithiophene + acetate + H(+) (RHEA:16313)

This is EC 3.1.1.66, 5-(3,4-diacetoxybut-1-ynyl)-2,2'-bithiophene deacetylase.
Class: Hydrolases (EC 3.-.-.-) > Acting on ester bonds (EC 3.1.-.-) > Carboxylic ester hydrolases (EC 3.1.1.-)
Comments:
- A highly specific enzyme from Tagetes patula.
